simvastatin acid
Rattus, Comparative Toxicogenomics Database, MeSH C063287

Interactions in context:
- simvastatin acid inhibits the reaction [ABCB11 protein affects the import of Taurocholic Acid] (PMID 15901796)
